LY382884
KEGG compound C13730

## Properties
* Formula: C18H23NO4
* Exact mass: 317.1627
* Mol weight: 317.3795

## Cross-references
* PubChem: 586319
* ChEBI: 34808
* NIKKAJI: J968.203A
